L-tryptophan degradation via kynurenine pathway in Cupriavidus metallidurans (strain ATCC 43123 / DSM 2839 / NBRC 102507 / CH34) (Ralstonia metallidurans)

Class: Amino-acid degradation

Sub-pathway: L-kynurenine from L-tryptophan
Step 1 of 2: Tryptophan 2,3-dioxygenase, gene kynA (Rmet_2651), UniProt Q1LK00, EC 1.13.11.11
  L-tryptophan + O2 = N-formyl-L-kynurenine [RHEA:24536] PMID:14700627, PMID:17198384
  Cofactors: heme
  Evidence for the pathway: by sequence model
Step 2 of 2: Kynurenine formamidase, gene kynB (Rmet_2648), UniProt P0C8P4, EC 3.5.1.9
  N-formyl-L-kynurenine + H2O = L-kynurenine + formate + H(+) [RHEA:13009] PMID:14592712, PMID:14700627
  Cofactors: Zn(2+)
  Regulation: Inhibited by EDTA (PubMed:14592712, PubMed:14700627). Insensitive to phenylmethylsulfonyl fluoride (PMSF) (PubMed:14592712, PubMed:14700627).
  Evidence for the pathway: experimental (PMID:14592712, PMID:14700627)
